D-ribose degradation in Salmonella enteritidis PT4 (strain P125109)

Class: Carbohydrate metabolism

Sub-pathway: D-ribose 5-phosphate from beta-D-ribopyranose
Step 1 of 2: D-ribose pyranase, gene rbsD (SEN3695), UniProt B5QVE8, EC 5.4.99.62
  beta-D-ribopyranose = beta-D-ribofuranose [RHEA:25432]
  Location: Cytoplasm
  Evidence for the pathway: by sequence model
